Cholestasis, Extrahepatic
Organism: Homo sapiens
Source: DisGeNet, disease

Members (25):
- ACTA2, CCN2, CD68, COL1A1, COL3A1, FOS, HMGB1, IL1B, IL6, JUN, MAP3K7, MAPK1, MAPK3, MAPK8, MAPK9, MMP2, MMP9, MPO, MYD88, RELA, TGFB1, TIMP1, TIMP2, TLR4, TNF